SynGO synapse annotation of Ror2
GO-CAM causal activity model. Organism: Rattus norvegicus.
Rationale: 9/4/2018 Pim [Fig.2: "The Wnt5a-evoked inhibition of K+ currents is mediated by nitric oxide"] Fig.4: "ROR2 is required for the Wnt5a-dependent inhibition of the voltage-gated potassium current". Experimental description: From M&M section: "The experiments were performed on Sprague-Dawley rat fetuses (embryonic day 18, E18)." "Hippocampi were dissected from Sprague-Dawley rats at E18, and primary rat hippocampal cultures were prepared."
Gene products: Ror2

Annotated activities:
1. activity of Ror2 [RNAi, cell-based assay, patch-clamp recording: PMID 26311509]
   part of: regulation of synaptic signaling by nitric oxide (occurs in glutamatergic synapse (part of hippocampal formation)) [PMID 26311509]